Kinetic measurements of one enzymatic reaction
Canis familiaris: unspecific monooxygenase (EC 1.14.14.1). Source: In vitro cytochrome P450-mediated hepatic activities for five substrates in specific pathogen free chickens (PMID 11696084).
  forward direction; tissue liver; rate law Michaelis-Menten; pH 7.4, 37 °C; Vmax 8.633e-09 ± 3.9e-09 mol s^-1 g^-1, concentration(NADPH) 0.0005 M, Vmax/Km(Bufuralol) 0.00039 ± 0.0001167 l g^-1 s^-1, Km(Bufuralol) 2.162e-05 ± 5.23e-06 M, concentration(Bufuralol) 0 to 0.0002 M
Gallus gallus: unspecific monooxygenase (EC 1.14.14.1). Source: In vitro cytochrome P450-mediated hepatic activities for five substrates in specific pathogen free chickens (PMID 11696084).
  forward direction; tissue liver; rate law Michaelis-Menten; pH 7.4, 37 °C; Km(Bufuralol) 4.129e-05 ± 1.901e-05 M, concentration(NADPH) 0.0005 M, Vmax/Km(Bufuralol) 0.0001117 ± 3.667e-05 l g^-1 s^-1, concentration(Bufuralol) 0 to 0.0002 M, Vmax 4.5e-09 ± 2.717e-09 mol s^-1 g^-1
Homo sapiens: cholesterol 24-hydroxylase (EC 1.14.14.25), CYP46A1 (Q9Y6A2). Source: Broad substrate specificity of human cytochrome P450 46A1 which initiates cholesterol degradation in the brain (PMID 14640697).
  forward direction; tissue brain; rate law Michaelis-Menten; recombinant; pH 7.2, 37 °C; kcat 1.667e-05 mol s^-1 mol^-1, concentration(NADPH) 0.001 M, concentration(Bufuralol) 3e-05 M, concentration(unknown compound) 5e-07 M

Reaction: H+ + NADPH + O2 + Bufuralol <-> H2O + NADP+ + 1-Hydroxy bufuralol (SABIO-RK)